Organism: Coxiella burnetii (strain Dugway 5J108-111)

Sub-pathway: deamido-NAD(+) from nicotinate D-ribonucleotide
Step 1 of 1: Probable nicotinate-nucleotide adenylyltransferase, gene nadD (CBUD_1509), UniProt A9KCQ7, EC 2.7.7.18
  nicotinate beta-D-ribonucleotide + ATP + H(+) = deamido-NAD(+) + diphosphate [RHEA:22860]
  Function: Catalyzes the reversible adenylation of nicotinate mononucleotide (NaMN) to nicotinic acid adenine dinucleotide (NaAD).
  Evidence for the pathway: by sequence model

Pathway: NAD(+) biosynthesis (cofactor biosynthesis) in Coxiella burnetii (strain Dugway 5J108-111).
